# 3alpha,7alpha,12alpha,26-Tetrahydroxy-5beta-cholestane <=> 5beta-Cyprinolsulfate
KEGG reaction R04808

## Equation
3alpha,7alpha,12alpha,26-Tetrahydroxy-5beta-cholestane <=> 5beta-Cyprinolsulfate

## Compounds
- 3alpha,7alpha,12alpha,26-Tetrahydroxy-5beta-cholestane (C05446, C27H48O4)
- 5beta-Cyprinolsulfate (C05468, C27H48O8S)

## Substrate-product pairs
- 3alpha,7alpha,12alpha,26-Tetrahydroxy-5beta-cholestane / 5beta-Cyprinolsulfate (RC01614)

## Pathways
- Primary bile acid biosynthesis (map00120)

## Comment
- incomplete reaction
